Organism: Staphylococcus aureus subsp. aureus USA300_TCH1516
Source: Abasy Atlas

Targets (7):
- USA300HOU_2667, intercellular adhesion protein D
- USA300HOU_2666, N-glycosyltransferase PgaC
- USA300HOU_2669, intercellular adhesion protein C
- USA300HOU_2668, intercellular adhesion protein B
- Sauraur_010100014797, intercellular adhesion protein D
- Sauraur_010100014782, intercellular adhesion protein C
- Sauraur_010100014802, N-glycosyltransferase PgaC

Regulon: Sauraur_010100014807 regulon
